A drug

Properties:
  Formula: C9H12N2O7P2. H2O
  Exact mass: 340.0225
  Mol weight: 340.16

Efficacy:
  Antiresorptive, Osteoporosis agent, Farnesylpyrophosphate synthetase inhibitor

Targets:
  FDPS

Pathways of the targets:
  Terpenoid backbone biosynthesis (hsa00900)

Interactions:
  Drug interaction

Class:
  Musculo-skeletal system agent
  DG03232  Osteoporosis agent
  DG01600  Bisphosphonate

This drug is Minodronic acid hydrate (JAN).
KEGG drug D09198
Also called: Bonoteo (TN); Recalbon (TN)

Classification:
  Therapeutic category of drugs in Japan > 3  Agents affecting metabolism > 39  Other agents affecting metabolism > 399  Miscellaneous > 3999  Others
  Drug groups > Musculo-skeletal system agent > DG03232  Osteoporosis agent > DG01600  Bisphosphonate
  Drug classes > Musculo-skeletal system agent > DG03232  Osteoporosis agent
  Target-based classification of drugs > Enzymes > Transferases (EC2) > Alkyl/Aryl transferases > FDPS
  New drug approvals in Japan [br08318.html] > Drugs with new active ingredients
  New drug approvals in the USA, Europe and Japan [br08328.html] > Approval dates by FDA, EMA and PMDA

Comment:
  Bisphosphonate
  Therapeutic category: 3999
  Product: D09198<JP>

Cross-references:
  PubChem: 96025878
  LigandBox: D09198
